Recursive partitioning analysis and estimated recurrence-free probability for all patients
Germline polymorphisms in genes involved in the Hippo pathway as recurrence biomarkers in stage II/III colon cancer. Ana Sebio, et al. Pharmacogenomics J. 2016 Aug;16(4):312-319. PMC4792794, F1
